E3 ubiquitin ligase: ASB9 (ankyrin repeat and SOCS box containing 9)
Species: Homo sapiens
Database: UbiBrowser, known E3 ligase substrates
Description: E3 family: SOCS_VHL_BC-box

Substrates (2):
- CKB (creatine kinase B): The targeting of CKB for degradation by Asb-9 was primarily SOCS box-dependent and suggests that Asb-9 acts as a specific ubiquitin ligase regulating levels of this evolutionarily conserved enzyme; PMID 17148442
- CKMT1A (creatine kinase, mitochondrial 1A): ASB9 interacts with ubiquitous mitochondrial creatine kinase and inhibits mitochondrial function.; PMID 20302626
